# Signaling by Transforming growth factor
Organism: Homo sapiens
Source: CellPhoneDB v5

Ligand -> receptor pairs (+ joins subunits):
1. TGFA -> EGFR (ligand-receptor)
2. TGFB1 -> TGFBR3 (ligand-receptor)
3. TGFB1 -> TGFBR1+TGFBR2 (ligand-receptor)
4. TGFB1 -> TGFBR2+ACVR1 (ligand-receptor)
5. TGFB1 -> ITGAV+ITGB6 (ligand-receptor)
6. TGFB3 -> TGFBR3 (ligand-receptor)
7. TGFB3 -> TGFBR1+TGFBR2 (ligand-receptor)
8. TGFB3 -> TGFBR2+ACVR1 (ligand-receptor)
9. TGFB3 -> ITGAV+ITGB6 (ligand-receptor)
10. TGFB3 -> ITGB8+ITGAV (ligand-receptor)
11. TGFB2 -> TGFBR3 (ligand-receptor)
12. TGFB2 -> TGFBR1+TGFBR2 (ligand-receptor)
13. TGFB2 -> TGFBR2+ACVR1 (ligand-receptor)

Ligand-side genes: TGFA (Protransforming growth factor alpha); TGFB1 (Transforming growth factor beta-1 proprotein); TGFB2 (Transforming growth factor beta-2 proprotein); TGFB3 (Transforming growth factor beta-3 proprotein)
Receptor genes: ACVR1 (Activin receptor type-1); EGFR (Epidermal growth factor receptor); ITGAV (Integrin alpha-V); ITGB6 (Integrin beta-6); ITGB8 (Integrin beta-8); TGFBR1 (TGF-beta receptor type-1); TGFBR2 (TGF-beta receptor type-2); TGFBR3 (Transforming growth factor beta receptor type 3)